Olfr706 (MGI:MGI:3030540)
Organism: Mus musculus
Type: Gene Ontology causal activity model

Annotated activities:
- Or2ag2 acts causally upstream of or within G protein-coupled receptor signaling pathway [PMID 14611657]
- Or2ag2 acts causally upstream of or within sensory perception of smell [PMID 14611657]
- Or2ag2 has olfactory receptor activity [PMID 14611657]
Other statements:
- Or2ag2 (located in membrane) [PMID 14611657]